Pathway figure: Critical role of NFKB in pancreatic cancer
Paper: Critical role of NF-κB in pancreatic cancer. Lakshmi Prabhu, et al. Oncotarget. 2014 Nov;5(22):10969-10975. PMC4294354, F2
Automatic matches of the figure's words to Homo sapiens gene names (unchecked): NOTCH2, KRAS, CXCL1, CXCL12, CXCL2, CXCL3, CXCL5, NFKB1, NOTCH1, CXCL10, CXCL9, PF4, PPBP, CXCL6, CXCL14, CXCL11, CXCL13, TGFB1, TGFB3, NOTCH3, CXCL8, TGFB2, NOTCH4

Caption: As indicated in the diagram, both classical and non-classical NF-κB pathways interact with a number of signaling pathways to remain constitutively activated in pancreatic cancer cells and promotes tumorigenesis and metastasis.
